Organism: Brucella abortus biovar 1 (strain 9-941)

Member: Bifunctional protein GlmU, gene glmU (BruAb2_0641), UniProt Q577Y2, EC 2.7.7.23, 2.3.1.157
  alpha-D-glucosamine 1-phosphate + acetyl-CoA = N-acetyl-alpha-D-glucosamine 1-phosphate + CoA + H(+) [RHEA:13725]
  N-acetyl-alpha-D-glucosamine 1-phosphate + UTP + H(+) = UDP-N-acetyl-alpha-D-glucosamine + diphosphate [RHEA:13509]
  Cofactors: Mg(2+)
  Location: Cytoplasm
  Function: Catalyzes the last two sequential reactions in the de novo biosynthetic pathway for UDP-N-acetylglucosamine (UDP-GlcNAc). The C-terminal domain catalyzes the transfer of acetyl group from acetyl coenzyme A to glucosamine-1-phosphate (GlcN-1-P) to produce N-acetylglucosamine-1-phosphate (GlcNAc-1-P), which is converted into UDP-GlcNAc by the transfer of uridine 5-monophosphate (from uridine 5-triphosphate), a reaction catalyzed by the N-terminal domain.
  Evidence for the pathway: by sequence model
Member: UDP-3-O-acylglucosamine N-acyltransferase, gene lpxD (BruAb1_1159), UniProt P0C111, EC 2.3.1.191
  a UDP-3-O-[(3R)-3-hydroxyacyl]-alpha-D-glucosamine + a (3R)-hydroxyacyl-[ACP] = a UDP-2-N,3-O-bis[(3R)-3-hydroxyacyl]-alpha-D-glucosamine + holo-[ACP] + H(+) [RHEA:53836]
  Evidence for the pathway: by sequence model

Pathway: LPS lipid A biosynthesis (bacterial outer membrane biogenesis) in Brucella abortus biovar 1 (strain 9-941).
